Organism: Homo sapiens

Ligands in cell-cell communication lists:
1. Anandamide: listed by MetaLinksDB; metabolite inhibition
2. Linoleic acid: listed by MetaLinksDB; metabolite inhibition
3. Menthol: listed by MetaLinksDB; metabolite activation; score 850
4. p-Menthan-3-ol: listed by MetaLinksDB; metabolite inhibition; score 997; metabolite activation

Receptor: TRPM8
Protein name: Transient receptor potential cation channel subfamily M member 8